Candidate Homo sapiens genes, from OCR of the figure and alias matching: OAF, TSC2, RHEB, MTOR

Caption: Schematic/proposed signaling model in a cell during tumor formation. Aberrant change in signaling pathways result in the resistance of the normal cellular apoptosis and/or senescence in a cell which is destined to be a tumor cell. The anti-apoptotic proteins belonging to the bcl2 family are upregulated. The tight junction complex changes its course of normal function of selective permeability to unrestricted flow to various unintended solutes/growth/cytokine factors which may be responsible in up regulation of survival signaling pathways. The expression and/or phosphorylation of growth factor/cytokine receptors which promote cell growth are enhanced. The PI3-K/Akt pathway, which is a survival pathway, becomes activated along with the RAS-RAF-ERK pathway and Wnt/beta-catenin pathway which result in the up regulation of several growth response genes.
Paper: Tight Junction Proteins and Signaling Pathways in Cancer and Inflammation: A Functional Crosstalk. Ajaz A. Bhat, et al. Front Physiol. 2018;9:1942. PMC6351700, F2
Pathway figure: Signaling model in a cell during tumor formation
